ARHGEF15: pathway-derived functional interactions
Reactome functional interaction network. Organism: Homo sapiens.

ARHGEF15 acts on [activation, catalysis] RHOA.
ARHGEF15 acts on [catalysis] CDC42.
ARHGEF15 is functionally linked, without direction, to [same complex, shared input] EFNA1, EPHA4.